MNXR170426: reaction in the MetaNetX namespace

Reaction: (3R)-hydroxynonanoyl-[ACP] + NADP(+) = 3-oxononanoyl-[ACP] + NADPH
Not balanced or not checked.
Compounds:
- (3R)-hydroxynonanoyl-[ACP] (MNXM1090826; rheaG:14093)
- NADP(+) (MNXM5; chebi:58349), C21H25N7O17P3, charge -3, SMILES NC(=O)C1=CC=C[N+]([C@@H]2O[C@H](COP(=O)([O-])OP(=O)([O-])OC[C@H]3O[C@@H](N4C=NC5=C4N=CN=C5N)[C@H](OP(=O)([O-])[O-])[C@@H]3O)[C@@H](O)[C@H]2O)=C1
- 3-oxononanoyl-[ACP] (MNXM1091345; rheaG:9944)
- NADPH (MNXM738702; chebi:57783), C21H26N7O17P3, charge -4, SMILES NC(=O)C1=CN([C@@H]2O[C@H](COP(=O)([O-])OP(=O)([O-])OC[C@H]3O[C@@H](N4C=NC5=C4N=CN=C5N)[C@H](OP(=O)([O-])[O-])[C@@H]3O)[C@@H](O)[C@H]2O)C=CC1

The same reaction in each source database:
- Rhea 55108: 3-oxononanoyl-[ACP] + NADPH + H(+) = (3R)-hydroxynonanoyl-[ACP] + NADP(+)
